A human disease entry

## Drugs
- Ascorbic acid

The disease described above: Vitamin C deficiency
KEGG disease H01580
Also called: Scurvy
Category: Inherited metabolic disorder

Scurvy occurs because of reduced intake or absorption of vitamin C, which is characterized by bleeding gums, impaired wound healing, petechiae, perifollicular hemorrhage, anemia, arthralgia and joint effusions, fatigue, depression, and sudden death. It appears to result primarily from the decreased synthesis of collagen, a major protein in the body dependent on vitamin C for its biosynthesis. However, this role of vitamin C does not explain all of the manifestations associated with scurvy. At-risk groups include the poor (because of reduced access to groceries), food faddists, and individuals with purported allergies to multiple fruit and vegetable products. Other at-risk groups include persons with gastrointestinal disease (e.g. colitis), anatomical abnormalities, poor dentition, cancer patients on chemotherapy, patients on hemodialysis, and psychiatric disorders (e.g. depression, schizophrenia, or anorexia). Alcoholic persons represent one of the largest groups at risk for scurvy because they may have poorly balanced diets and because alcohol decreases the absorption of vitamin C. The diagnosis of scurvy is generally based on clinical features and dietary history, and there is rapid resolution of signs and symptoms after vitamin C supplementation.

## Classification
- Human diseases in ICD-11 classification > 05 Endocrine, nutritional or metabolic diseases > Nutritional disorders > Undernutrition > 5B56  Vitamin C deficiency

## Cross-references
- ICD-11: 5B56
- MeSH: D012614

## References
- Sauberlich HE. Pharmacology of vitamin C. Annu Rev Nutr 14:371-91 (1994) PMID:7946525
- Olmedo JM et al. Scurvy: a disease almost forgotten. Int J Dermatol 45:909-13 (2006) PMID:16911372 [description, drug]
